Candidate Homo sapiens genes, from OCR of the figure and alias matching: NUMB, FOXA2, HES1, IL1B, MOS

Caption: Crosstalk between Notch and tumor necrosis factor α (TNF-α) in the tumor environment. TNF-α induces Notch activation through NF-κB pathway in tumor cells. 1. TNF-α activates Ikkβ inducing the expression of the Notch target gene HES1. HES1, in turn, inhibits the expression of the anti-inflammatory receptor peroxisome proliferator-activated receptor γ (PPARγ) with a consequent increased production of TNF-α, IL-6, and IL-1β, that recruit macrophages and neutrophils in the tumor site (). 2. TNF-α promotes Notch signaling by activating Ikkα, that in turn phosphorylates and inhibits FOXA2, thereby reducing the transcription of the target gene Numb, a Notch repressor (). 3. In tumor-infiltrating myeloid-derived suppressor cells (MDSCs), NF-κB-p65, a key mediator of TNF-α/TNFR signaling, transactivates Jagged1 and 2 promoters and induces their expression stimulating the tolerogenic activity of tumor-associated MDSCs ().
Paper: Cancer Cells Exploit Notch Signaling to Redefine a Supportive Cytokine Milieu. Michela Colombo, et al. Front Immunol. 2018;9:1823. PMC6102368, F3
Pathway figure: Crosstalk between Notch and tumor necrosis factor A (TNFA) in the tumor environment
